Regulog: LiuR - Sphingomonadales
Species: Sphingomonadales
Database: RegPrecise 3
Biological process: Branched-chain amino acid degradation
Regulator family: MerR
Regulator type: Transcription factor
Regulation mode: repressor
Genomes: Erythrobacter sp. NAP1 (19 genes); Novosphingobium aromaticivorans DSM 12444 (9 genes); Erythrobacter litoralis HTCC2594 (15 genes); Sphingopyxis alaskensis RB2256 (34 genes); Sphingomonas wittichii RW1 (1 genes); Sphingobium japonicum UT26S (6 genes)
Most common sites: CTTGACGTTTACGTAAAC, GTTTACGTAAACGCAAGC, GTTGACGTTTACGTAAGC, GTTTACGTAAGCGCAAAT, CTTGACGTTTACGTCAAC, CTTTACGGATACGTCAAC

Regulated gene orthologs, most conserved first:
- liuR (Predicted transcriptional regulator LiuR of leucine degradation pathway, MerR family): 5 of 6 genomes (NAP1_05180, Saro_2106, ELI_05890, Sala_1538, SJA_C1-09700)
- acdH (Acyl-CoA dehydrogenase (EC 1.3.99.3)): 5 of 6 genomes (NAP1_05185, Saro_2105, ELI_05895, Sala_1537, SJA_C1-09690)
- etfB (Electron transfer flavoprotein, beta subunit): 4 of 6 genomes (NAP1_12578, Saro_3169, ELI_13505, Sala_0178)
- etfA (Electron transfer flavoprotein, alpha subunit): 4 of 6 genomes (NAP1_12583, Saro_3168, ELI_13500, Sala_0179)
- acdQ (Acyl-CoA dehydrogenases): 4 of 6 genomes (NAP1_10032, Saro_0999, ELI_09605, Sala_3077)
- acdP (Acyl-CoA dehydrogenase family protein): 4 of 6 genomes (NAP1_10022, Saro_1000, ELI_09600, Sala_3078)
- acdB (3-ketoacyl-CoA thiolase (EC 2.3.1.16) @ Acetyl-CoA acetyltransferase (EC 2.3.1.9)): 3 of 6 genomes (NAP1_15383, ELI_00045, Sala_1244)
- acdA3 (3-ketoacyl-CoA thiolase (EC 2.3.1.16) @ Acetyl-CoA acetyltransferase (EC 2.3.1.9)): 3 of 6 genomes (NAP1_00605, ELI_01475, Sala_3158)
- acdH3 (Acyl-CoA dehydrogenase, short-chain specific (EC 1.3.99.2)): 3 of 6 genomes (NAP1_09237, ELI_00060, Sala_3159)
- acdA (Enoyl-CoA hydratase (EC 4.2.1.17)): 3 of 6 genomes (NAP1_15378, ELI_00050, Sala_1245)
- acdB4 (Enoyl-CoA hydratase [valine degradation] (EC 4.2.1.17)): 2 of 6 genomes (ELI_01485, Sala_0583)
- etfD (Electron transfer flavoprotein-ubiquinone oxidoreductase (EC 1.5.5.1)): 2 of 6 genomes (Sala_1185, Swit_4100)
- fpr (Flavodoxin reductases (ferredoxin-NADPH reductases) family 1): 1 of 6 genomes (NAP1_09247)
- paaG (Enoyl-CoA hydratase/carnithine racemase): 1 of 6 genomes (Saro_3457)
- acdL2 (Acyl-CoA dehydrogenase, long-chain specific, mitochondrial precursor (EC 1.3.99.13)): 1 of 6 genomes (Sala_1104)
- acdH2 (Acyl-CoA dehydrogenase family protein): 1 of 6 genomes (Sala_1105)
- acdH5 (Acyl-CoA dehydrogenase, short-chain specific (EC 1.3.99.2)): 1 of 6 genomes (Sala_2313)
- acdB5 (Enoyl-CoA hydratase (EC 4.2.1.17)): 1 of 6 genomes (Sala_0298)
- acdB2 (Enoyl-CoA hydratase (EC 4.2.1.17)): 1 of 6 genomes (Sala_1808)
- acdA2 (Acetyl-CoA acetyltransferase): 1 of 6 genomes (Sala_1809)
- acdL (Acyl-CoA dehydrogenase, long-chain specific, mitochondrial precursor (EC 1.3.99.13)): 1 of 6 genomes (Sala_1246)
- acdB3 (Enoyl-CoA hydratase (EC 4.2.1.17)): 1 of 6 genomes (Sala_1487)
- acdH4 (Acyl-CoA dehydrogenase (EC 1.3.99.3)): 1 of 6 genomes (Sala_3074)
- fadA (acetyl-CoA acyltransferase): 1 of 6 genomes (SJA_C1-20790)
- fadB (3-hydroxyacyl-CoA dehydrogenase): 1 of 6 genomes (SJA_C1-20800)
- fadD (Long-chain-fatty-acid--CoA ligase (EC 6.2.1.3)): 1 of 6 genomes (SJA_C1-12520)
